Reaction: Phosphoenolpyruvate + H2O + D-Ribose 5-phosphate <-> Phosphate + 3-Deoxy-D-altro-octulosonate 8-phosphate (SABIO-RK)

Escherichia coli: 3-deoxy-8-phosphooctulonate synthase (EC 2.5.1.55), kdsA (P0A715). Source: Mechanistic insight into 3-deoxy-D-manno-octulosonate-8-phosphate synthase and 3-deoxy-D-arabino-heptulosonate-7-phosphate synthase utilizing phosphorylated monosaccharide analogues (PMID 12718525).
  Phosphoenolpyruvate + D-Ribose 5-phosphate + H2O => 3-Deoxy-D-altro-octulosonate 8-phosphate + Phosphate; rate law Michaelis-Menten; recombinant; pH 7.6, 37 °C; concentration(unknown compound) 1e-06 M, concentration(D-Ribose 5-phosphate) 0.0001 to 0.005 M, kcat 0.0188 ± 0.0036 s^-1, concentration(Phosphoenolpyruvate) 0.00015 M, Km(D-Ribose 5-phosphate) 0.000829 ± 5.4e-05 M
Pyrococcus furiosus: 3-deoxy-7-phosphoheptulonate synthase (EC 2.5.1.54).
  Phosphoenolpyruvate + D-Ribose 5-phosphate + H2O => 3-Deoxy-D-altro-octulosonate 8-phosphate + Phosphate; rate law Sequential ordered; recombinant; pH 6.8, 60 °C; kcat 2.5 ± 0.1 s^-1, kcat/Km(D-Ribose 5-phosphate) 1600 M^-1 s^-1, concentration(D-Ribose 5-phosphate) 0.0002 to 0.004 M, concentration(Phosphoenolpyruvate) 0.0004 M, Km(D-Ribose 5-phosphate) 0.00158 ± 0.00011 M
  Phosphoenolpyruvate + D-Ribose 5-phosphate + H2O => Phosphate + 3-Deoxy-D-altro-octulosonate 8-phosphate; rate law Sequential ordered; recombinant; pH 6.8, 60 °C; Km(Phosphoenolpyruvate) 3.6e-05 ± 2e-06 M, kcat 2.5 ± 0.1 s^-1, concentration(D-Ribose 5-phosphate) 0.0045 M, concentration(Phosphoenolpyruvate) 2e-05 to 0.0006 M